glycocyamine
Rattus norvegicus, Comparative Toxicogenomics Database, MeSH C004946

Effects on cell and tissue processes:
- [nonylphenol affects ornithine metabolic process] which results in decreased abundance of glycocyamine, in Urine (PMID 29641977)
- [nonylphenol affects ornithine metabolic process] which results in decreased abundance of glycocyamine, in Uterus (PMID 29641977)
- [nonylphenol affects ornithine metabolic process] which results in decreased abundance of glycocyamine, in Ovary (PMID 29641977)
- [nonylphenol affects ornithine metabolic process] which results in increased abundance of glycocyamine, in Serum (PMID 29641977)
